Dichlorvos
Bursaphelenchus xylophilus, Comparative Toxicogenomics Database, MeSH D004006

Dichlorvos results in decreased activity of protein:
- ACE-1, ACE-2 (PMID 21556353)

Interactions in context:
- ACE-3 protein inhibits the reaction [Dichlorvos results in decreased activity of ACE-1 protein] (PMID 21556353)
- ACE-3 protein inhibits the reaction [Dichlorvos results in decreased activity of ACE-2 protein] (PMID 21556353)
